Automatic matches of the figure's words to Homo sapiens gene names (unchecked): CYP1B1, BCL6, CRMP1, BCL2, FGF9, CD276, DKK2, CTNNB1, AXIN2, LEF1

Caption: Regulation of apoptosis by miR-187. HPV16E6 promotes apoptosis by suppressin tumor suppressor gene p53. Bcl-2, CYP1B1 and Bcl-6 all promoted the genes of Caspase family (caspase-3 and caspase-7) to promote apoptosis. miR-187 modulates the Wnt/β-catenin signaling pathway through DKK2 to inhibit cell apoptosis, Axin2 and LEF1 are the downstream targets of the Wnt/β-catenin signaling pathway.
Paper: Role and mechanism of miR-187 in human cancer. Weiwei Peng, et al. Am J Transl Res. 2020;12(9):4873-4884. PMC7540151, F2
Pathway figure: Apoptosis by miR-187
